# Targets of ASI1

Organism: Saccharomyces cerevisiae S288C
Source: Saccharomyces Genome Database

Targets (1):
- POM33 (YLL023C), nucleoporin POM33: Western blot

Regulator gene: YMR119W, putative ubiquitin-protein ligase ASI1
